MNXR156458: Exchange of Apo C2

Reaction: ApoC2 [side 1] = ApoC2 [side 2]
Mass and charge balanced. Transport between compartments.

The same reaction in each source database:
- BiGG EX_HC00007_e (Exchange of Apo C2): ApoC2 [model boundary] = ApoC2 [extracellular]
